Reduced rubredoxin
KEGG compound C00340

## Reactions
- Fatty acid + Oxygen + 2 Reduced rubredoxin + 2 H+ <=> omega-Hydroxy fatty acid + 2 Oxidized rubredoxin + H2O (R01347, EC 1.14.15.3)
- 2 Reduced rubredoxin + NAD+ + H+ <=> 2 Oxidized rubredoxin + NADH (R02000, EC 1.18.1.1, 1.18.1.3)
- 2 Reduced rubredoxin + NADP+ + H+ <=> 2 Oxidized rubredoxin + NADPH (R02002, EC 1.18.1.4)
- Alkane + 2 Reduced rubredoxin + Oxygen + 2 H+ <=> 2 Oxidized rubredoxin + Primary alcohol + H2O (R02281, EC 1.14.15.3)
- Octane + 2 Reduced rubredoxin + Oxygen + 2 H+ <=> 1-Octanol + 2 Oxidized rubredoxin + H2O (R02879, EC 1.14.15.3)
- Reduced rubredoxin + Superoxide + 2 H+ <=> Oxidized rubredoxin + Hydrogen peroxide (R05743, EC 1.15.1.2)

## Pathways
- Fatty acid degradation (map00071)

## Cross-references
- PubChem: 3633
